oxodocosahexaenoate
===================

SwissLipids class SLM:000782048.
Parent class: Docosanoid derivatives
ChEBI: CHEBI:133526
Lipid structures in the class: 1